Organism: Brucella suis (strain ATCC 23445 / NCTC 10510)

Sub-pathway: (S)-dihydroorotate from bicarbonate
Step 1 of 3: Carbamoyl phosphate synthase small chain, gene carA (BSUIS_A1539), UniProt B0CHS0, EC 6.3.5.5
  hydrogencarbonate + L-glutamine + 2 ATP + H2O = carbamoyl phosphate + L-glutamate + 2 ADP + phosphate + 2 H(+) [RHEA:18633]
  L-glutamine + H2O = L-glutamate + NH4(+) [RHEA:15889]
  Evidence for the pathway: by sequence model
Step 2 of 3: Aspartate carbamoyltransferase catalytic subunit, gene pyrB (BSUIS_B0596), UniProt A9WYR8, EC 2.1.3.2
  carbamoyl phosphate + L-aspartate = N-carbamoyl-L-aspartate + phosphate + H(+) [RHEA:20013]
  Function: Catalyzes the condensation of carbamoyl phosphate and aspartate to form carbamoyl aspartate and inorganic phosphate, the committed step in the de novo pyrimidine nucleotide biosynthesis pathway.
  Evidence for the pathway: by sequence model

Sub-pathway: orotate from (S)-dihydroorotate (quinone route)
Step 1 of 1: Dihydroorotate dehydrogenase (quinone), gene pyrD (BSUIS_A0339), UniProt B0CJU0, EC 1.3.5.2
  (S)-dihydroorotate + a quinone = orotate + a quinol [RHEA:30187]
  Cofactors: FMN
  Location: Cell membrane; Peripheral membrane protein
  Function: Catalyzes the conversion of dihydroorotate to orotate with quinone as electron acceptor.
  Evidence for the pathway: by sequence model

Sub-pathway: UMP from orotate
Step 1 of 2: Orotate phosphoribosyltransferase, gene pyrE (BSUIS_A0681), UniProt B0CKX9, EC 2.4.2.10
  orotidine 5'-phosphate + diphosphate = orotate + 5-phospho-alpha-D-ribose 1-diphosphate [RHEA:10380]
  Cofactors: Mg(2+)
  Evidence for the pathway: by sequence model
Step 2 of 2: Orotidine 5'-phosphate decarboxylase, gene pyrF (BSUIS_A1968), UniProt B0CJX7, EC 4.1.1.23
  orotidine 5'-phosphate + H(+) = UMP + CO2 [RHEA:11596]
  Evidence for the pathway: by sequence model

Pathway: UMP biosynthesis via de novo pathway (pyrimidine metabolism) in Brucella suis (strain ATCC 23445 / NCTC 10510).
